A biosynthetic gene cluster
Organism:  Thalassomonas viridans XOM25 (NCBI taxon 137584)
Biosynthetic class: ribosomal, RiPP (RiPP type Lanthipeptide; peptidases SG34_024275, SG34_024280; precursor peptide SG34_024270, core QLQTNVKCVVSVKHSCVCLPSEVDCS; precursor peptide SG34_024265, core AGTKDCQYPTTHTYTVAWGDCQAEM; precursor peptide SG34_024260, core KLATSERDCDHITTHTYTVAWGDCGVEM)
Locus: CP059733.1, positions 5489804-5494783. Evidence linking the locus to the compound: Heterologous expression [doi:10.1021/acssynbio.2c00480]
Annotation: completeness unknown, quality questionable.

References: doi:10.1021/acssynbio.2c00480

This cluster makes VdsA1, VdsA2 (MIBiG BGC0003304).

Compounds
VdsA1: C116H189N33O35S4, 2732.2907 Da; SMILES [H]NC(CC[C@H](NC([C@@H](NC([C@H](CCC(N[H])=O)N[H])=O)CC(C)C)=O)C(N[C@H](C(N[C@@H](CC(N[H])=O)C(N[C@@H](C(C)C)C1=O)=O)=O)CCSC[C@@H](C(N[C@@H](C(C)C)C(N[C@@H](C(C)C)C(N[C@H](C(N[C@@H](C(C)C)C(N[C@@H](CCCCN[H])C(N[C@@H](CC2=CN([H])C=N2)C(N3)=O)=O)=O)=O)CSC[C@@H](C4=O)NC([C@@H]3CSC[C@@H](C(N[C@H](C(N5CCC[C@H]5C(N[C@H](C(N[C@@H](CCC(O)=O)C(N[C@@H](C(C)C)C6=O)=O)=O)CSC[C@@H](C(N[C@@H](CO[H])C(O)=O)=O)NC([C@H](CC(O)=O)N6)=O)=O)=O)CC(C)C)=O)NC([C@H](C(C)C)N4)=O)=O)=O)=O)=O)NC([C@H](CCCCN[H])N1)=O)=O)=O; structure evidence: Mass spectrometry [doi:10.1021/acssynbio.2c00480]
VdsA2: structure evidence: Mass spectrometry [doi:10.1021/acssynbio.2c00480]; Other (Heterologous expression) [doi:10.1021/acssynbio.2c00480]